One subsystem of OptFlux repository model iOD907, a genome-scale metabolic model of Kluyveromyces lactis NRRL Y-1140: 1 reaction and 1 gene.

reaction | equation | compartment | EC | gene rule | PMID
R02340 C3 (Indoleglycerolphosphate=>Indole+D-Glyceraldehyde3-phosphate) | C03506_Indoleglycerol phosphate_C11H14NO6P → C00118_D-Glyceraldehyde 3-phosphate_C3H7O6P + C00463 Indole | cytoplasmic | 4.1.2.8, 4.2.1.20 | TRP5_KLULA_KLLA0E10649g | -

Subsystem: Benzoxazinoid biosynthesis and Phenylalanine, tyrosine and tryptophan biosynthesis